Pathway: L-isoleucine biosynthesis
Organism: Thermacetogenium phaeum (strain ATCC BAA-254 / DSM 26808 / PB)

Class: Amino-acid biosynthesis

Sub-pathway: L-isoleucine from 2-oxobutanoate
Step 2 of 4: Ketol-acid reductoisomerase (NAD(+)), gene ilvC (Tph_c19850), UniProt K4LVZ1, EC 1.1.1.382
  (2R)-2,3-dihydroxy-3-methylbutanoate + NAD(+) = (2S)-2-acetolactate + NADH + H(+) [RHEA:30627] PMID:25172159
  Cofactors: Mg(2+)
  Evidence for the pathway: by sequence model
